SKP2
Type: protein
Organism: Homo sapiens
Identifier: Q13309
Protein name: S-phase kinase-associated protein 2

Targets:
SKP2 up-regulates the activity of Cullin 1-RBX1-Skp1 (complex) by binding. PMID 11439327, PMID 10790373
SKP2 up-regulates Cullin 1-RBX1-Skp1 (complex) by binding. PMID 28948618
SKP2 destabilizes CCND1 by binding. PMID 11439327
SKP2 destabilizes CCNE1 by binding. PMID 10790373
SKP2 destabilizes CDT1 by binding. PMID 10790373
SKP2 destabilizes CYGB by binding. PMID 28948618
SKP2 destabilizes NUDT1 by binding. PMID 28947420
SKP2 is a component of SCF-SKP2 (complex). PMID 15340381
SKP2 destabilizes MYBL2 by polyubiquitination. PMID 10871850
SKP2 down-regulates CDKN1A by ubiquitination. PMID 15998794
SKP2 down-regulates CDKN1B by ubiquitination. PMID 15998794, PMID 17409098
SKP2 destabilizes DAB2IP by ubiquitination. PMID 27858941
SKP2 destabilizes IDH1 by ubiquitination; target modified by phosphorylation:Thr157. PMID 34929314
SKP2 destabilizes IDH2 by ubiquitination; target modified by phosphorylation:Thr197. PMID 34929314
SKP2 down-regulates the quantity of MYC by ubiquitination; acting in SCF-SKP2. PMID 20852628
SKP2 down-regulates SMAD4 by ubiquitination. PMID 15314162